Regulon: UxuR regulon
Organism: Psychromonas sp. CNPT3
Source: RegPrecise 3
Regulator type: Transcription factor
Regulation mode: repressor
Size: 3 genes in 2 operons
Method: comparative genomics reconstruction; positions are relative to the first gene's start codon
Biological process: Glucuronate utilization
Effector: Glucuronate
Regulator family: GntR/Others
Regulator locus tag: PCNPT3_08370
Regulog: UxuR - Psychromonadaceae/Aeromonadales

Regulated operons:
- uxuR-uxuA. Site: AAATTGGTAAACCAATTT at -61 (score 6.2). Genes: uxuR (PCNPT3_08370): D-glucuronate repressor, GntR family; uxuA (PCNPT3_08375): Mannonate dehydratase (EC 4.2.1.8).
- uxuP. Site: AAATTGGTAAACCAATTA at -135 (score 6). Genes: uxuP (PCNPT3_08365): predicted glucuronate TRAP transporter, periplasmic subunit.
